# INDOLE-3-ACETYL-AMINO_ACID_BIOSYNTHESIS

Organism: Arabidopsis thaliana
Source: PlantGSEA

indole-3-acetyl-amino acid biosynthesis

Genes (6):
GH3.4 GH3.3 GH3.17 DFL1 WES1 BRU6

Collection: other
